Protein: Porcn (porcupine O-acyltransferase)
Species: Mus musculus
Database: PhosphoSitePlus regulatory sites
Protein type: EC 2.3.1.-; Endoplasmic reticulum; Membrane protein, integral; Membrane protein, multi-pass; Transferase
UniProt: Q9JJJ7

Modified sites with a known effect (1):
- S378 phosphorylation: ILSACILsKRCLPDC | function: receptor internalization, induced | process: signaling pathway regulation | PMID 31611414
